Carboxyphosphonoenolpyruvate (cpd03803) in ModelSEED biochemistry

formula C4H2O7P, charge -3, mass 193.0; SMILES C=C(OP(=O)([O-])C(=O)[O-])C(=O)[O-]; InChIKey LPUFGTSGSICQBX-UHFFFAOYSA-K

Synonyms: 1-Carboxyvinyl carboxyphosphonate; 1-carboxylatovinyl carboxylatophosphonate; 1-carboxylatovinyl carboxylatophosphonate trianion; 1-carboxyvinyl carboxyphosphonate; 2-[(carboxylatophosphinato)oxy]prop-2-enoate; CPEP; [(1-carboxylatoethenyl)oxy](oxido)phosphinecarboxylate oxide

KEGG C06367; MetaCyc 1-CARBOXYVINYL-CARBOXYPHOSPHONATE; ChEBI 57999

Formed in:
- CO2 + (Hydroxyphosphinyl)pyruvate => H+ + Carboxyphosphonoenolpyruvate (rxn03501, EC 2.7.8.23)
- CO2 + (Hydroxyphosphinyl)pyruvate => Carboxyphosphonoenolpyruvate + 0.5 H2 (rxn13819)
- 3-Phosphoglycerate + Phosphonoformyl-CMP <=> Phosphate + CMP + H+ + Carboxyphosphonoenolpyruvate (rxn15842)
- 2-phosphono-formylglycerate <=> H2O + Carboxyphosphonoenolpyruvate (rxn21142)
Consumed in:
- Carboxyphosphonoenolpyruvate <=> Carboxyphosphonopyruvate (rxn14060, EC 2.7.8.23)